# serine/threonine-protein kinase mTOR
KEGG ortholog K07203
Symbol: MTOR, FRAP, TOR
EC: 2.7.11.1

## Pathways
  EGFR tyrosine kinase inhibitor resistance (map01521)
  Endocrine resistance (map01522)
  ErbB signaling pathway (map04012)
  HIF-1 signaling pathway (map04066)
  Phospholipase D signaling pathway (map04072)
  Meiosis - yeast (map04113)
  Autophagy - other (map04136)
  Autophagy - yeast (map04138)
  Mitophagy - yeast (map04139)
  Autophagy - animal (map04140)
  Lysosome (map04142)
  mTOR signaling pathway (map04150)
  PI3K-Akt signaling pathway (map04151)
  AMPK signaling pathway (map04152)
  Integrated stress response (ISR) signaling pathway (map04156)
  Longevity regulating pathway (map04211)
  Longevity regulating pathway - worm (map04212)
  Longevity regulating pathway - multiple species (map04213)
  Cellular senescence (map04218)
  Axon regeneration (map04361)
  Apelin signaling pathway (map04371)
  Integrin signaling (map04518)
  Neutrophil extracellular trap formation (map04613)
  JAK-STAT signaling pathway (map04630)
  Th17 cell differentiation (map04659)
  Thermogenesis (map04714)
  map04900 (map04900)
  Insulin signaling pathway (map04910)
  Thyroid hormone signaling pathway (map04919)
  Adipocytokine signaling pathway (map04920)
  Type II diabetes mellitus (map04930)
  Insulin resistance (map04931)
  Growth hormone synthesis, secretion and action (map04935)
  Alzheimer disease (map05010)
  Amyotrophic lateral sclerosis (map05014)
  Huntington disease (map05016)
  Spinocerebellar ataxia (map05017)
  Pathways of neurodegeneration - multiple diseases (map05022)
  Shigellosis (map05131)
  Human cytomegalovirus infection (map05163)
  Human papillomavirus infection (map05165)
  Kaposi sarcoma-associated herpesvirus infection (map05167)
  Herpes simplex virus 1 infection (map05168)
  Human immunodeficiency virus 1 infection (map05170)
  Pathways in cancer (map05200)
  Proteoglycans in cancer (map05205)
  MicroRNAs in cancer (map05206)
  Chemical carcinogenesis - receptor activation (map05207)
  Colorectal cancer (map05210)
  Pancreatic cancer (map05212)
  Glioma (map05214)
  Prostate cancer (map05215)
  Acute myeloid leukemia (map05221)
  Breast cancer (map05224)
  Hepatocellular carcinoma (map05225)
  Gastric cancer (map05226)
  Central carbon metabolism in cancer (map05230)
  Choline metabolism in cancer (map05231)
  PD-L1 expression and PD-1 checkpoint pathway in cancer (map05235)
  Diabetic cardiomyopathy (map05415)

## Diseases
  Focal cortical dysplasia of Taylor (H01251)
  Smith-Kingsmore syndrome (H01928)

## Functional classification
  KEGG Orthology (KO) > Brite Hierarchies > Protein families: metabolism > Protein kinases
  KEGG Orthology (KO) > Brite Hierarchies > Protein families: genetic information processing > Membrane trafficking
  Enzymes > 2. Transferases > 2.7  Transferring phosphorus-containing groups > 2.7.11  Protein-serine/threonine kinases > 2.7.11.1  non-specific serine/threonine protein kinase
  Protein kinases > Serine/threonine kinases: Other > PIKK family [OT]
  Membrane trafficking > Autophagy > Other autophagy associated proteins > mTORC1 complex
  Membrane trafficking > Autophagy > Other autophagy associated proteins > mTORC2 complex

## Genes in model organisms
  Homo sapiens (human): MTOR
  Mus musculus (house mouse): Mtor
  Drosophila melanogaster (fruit fly): mTor
  Caenorhabditis elegans (nematode): let-363
  Saccharomyces cerevisiae (budding yeast): TOR1, TOR2
  Arabidopsis thaliana (thale cress): TOR
  Rattus norvegicus (rat): Mtor
  Danio rerio (zebrafish): mtor
  Schizosaccharomyces pombe (fission yeast): tor1, tor2
  Oryza sativa japonica (Japanese rice): OsTOR

## Cross-references
  COG: COG5032

## References
  Brown EJ et al. A mammalian protein targeted by G1-arresting rapamycin-receptor complex. Nature 369:756-8 (1994) PMID:8008069
  Jiang Y and Broach JR. Tor proteins and protein phosphatase 2A reciprocally regulate Tap42 in controlling cell growth in yeast. EMBO J 18:2782-92 (1999) doi:10.1093/emboj/18.10.2782
